Relations of Homo sapiens FAT4 in Comparative Toxicogenomics Database, through Pathway Commons
Gene-to-gene relations here were derived automatically, often by joining two papers through a shared chemical. They need not mean that one gene acts on the other.

FAT4 has its expression controlled by NOG [PMID 27188386].
FAT4 has its state changed by AQP7 [PMID 11972053, 32406909]; AQP9 [PMID 11972053, 19341753, 32406909]; AS3MT [PMID 28537708, 32406909]; CTSL [PMID 23968587, 32406909]; GSTO1 [PMID 16930657, 32406909]; PNP [PMID 12928150, 19248796, 32406909]; SLCO1B1 [PMID 16479312, 32406909].
FAT4 is affected by (-)-epigallocatechin 3-gallate [PMID 22079256]; 2,4,6-tribromophenol [PMID 31675489]; 2,4-dibromophenyl 2,4,6-tribromophenyl ether [PMID 31675489]; 3,3',5,5'-tetrabromobisphenol A [PMID 31675489]; Arsenic [PMID 25304211]; N-methyl-4-phenylpyridinium [PMID 24810058, 28801915]; S-(1,2-dichlorovinyl)-L-cysteine [PMID 33725128]; Selenium [PMID 19244175]; Vitamin E [PMID 19244175]; aflatoxin B1 [PMID 27153756]; aristolochic acid A [PMID 33212167]; arsenite(3-) [PMID 32406909]; benzo[a]pyrene [PMID 27901495]; bis(2-ethylhexyl) phthalate [PMID 31163220]; bisphenol A [PMID 31675489]; chromium(6+) [PMID 30690063]; coumarin [PMID 35688186]; cyclosporin A [PMID 27989131]; decabromodiphenyl ether [PMID 31675489]; dorsomorphin [PMID 27188386]; doxorubicin [PMID 29803840]; folic acid [PMID 21867686]; melphalan [PMID 22363485]; methylmercury chloride [PMID 28001369]; pentanal [PMID 26079696].
FAT4 is affected by potassium chromate [PMID 22079256, 22714537]; silicon dioxide [PMID 25351596]; sunitinib [PMID 31533062]; trichostatin A [PMID 24935251]; valproic acid [PMID 23179753, 24935251, 25979313, 26272509, 27188386, 28001369].
FAT4 is in a complex with G3BP1.